Automatic matches of the figure's words to Homo sapiens gene names (unchecked): GSDMD, STAT3, GSDME, GSDMC, GSDMB

Caption: Molecular mechanism of noncanonical, caspase‐3/8‐mediated and granzyme‐mediated pyroptosis pathway. (A) Noncanonical pyroptosis pathway. Direct LPS engagement activates caspase‐4/5 (caspase‐11 in mice), triggering GSDMD cleavage, generation of the pore‐forming GSDMD‐N fragment and pyroptosis execution. (B) Caspase‐8/gasdermins‐mediated pyroptosis. Yersinia utilises the effector YopJ to suppress TAK1 activity, thereby activating caspase‐8 and inducing proteolytic cleavage of both GSDMD and GSDME, which drives pyroptosis. (C) IFN‐λ induced by colitis or irradiation triggers caspase‐8‐dependent GSDMC‐mediated pyroptosis. (D) Hypoxic conditions enhance the physical interaction between p‐Stat3 and PD‐L1, facilitating PD‐L1 nuclear translocation to upregulate GSDMC transcription. TNF‐α activates caspase‐8, which cleaves GSDMC to execute pyroptosis. (E) Caspase‐3/GSDME‐mediated pyroptosis. Chemotherapeutic drugs induce caspase‐3 activation, triggering GSDME cleavage and subsequent pyroptosis. (F) Killer cells induce target cell pyroptosis through granzyme secretion‐driven gasdermin cleavage. Created in Adobe Illustrator 2025
Paper: Unveiling the Role of circRNAs in Pyroptotic Signalling: From Molecular Crosstalk to Disease Modulation. Tengyu Jin, et al. J Cell Mol Med. 2025 Nov;29(22). PMC12643049, F2
Pathway figure: Molecular mechanism of noncanonical, caspase‐3/8‐mediated and granzyme‐mediated pyroptosis pathway
